A compound

Properties:
  Formula: C10H7NO3
  Exact mass: 189.0426
  Mol weight: 189.17

Reactions:
  1-Nitronaphthalene + NADPH + Oxygen + H+ <=> this compound + NADP+ + H2O (R07022, EC 1.14.14.1, 1.14.14.-)
  this compound + Glutathione <=> 1-Nitro-5-hydroxy-6-glutathionyl-5,6-dihydronaphthalene (R07025, EC 2.5.1.18)
  this compound + Glutathione <=> 1-Nitro-5-glutathionyl-6-hydroxy-5,6-dihydronaphthalene (R07026, EC 2.5.1.18)
  this compound + H2O <=> 1-Nitro-5,6-dihydroxy-dihydronaphthalene (R07027, EC 3.3.2.9)

Pathways:
  Metabolism of xenobiotics by cytochrome P450 (map00980)

The compound described above: 1-Nitronaphthalene-5,6-oxide
KEGG compound C14800

Cross-references:
  PubChem: 17395798
  ChEBI: 34105
  NIKKAJI: J2.789.422D
